SD 1029
Rattus norvegicus, Comparative Toxicogenomics Database, MeSH C516783

Interactions in context:
- SD 1029 inhibits the reaction [MW167 inhibits the reaction [Lipopolysaccharides results in increased secretion of IL1B protein]] (PMID 37671635)
- SD 1029 inhibits the reaction [MW167 inhibits the reaction [Lipopolysaccharides results in increased secretion of NOS2 protein]] (PMID 37671635)
- SD 1029 inhibits the reaction [MW167 inhibits the reaction [Lipopolysaccharides results in increased secretion of NPPB protein]] (PMID 37671635)
- SD 1029 inhibits the reaction [MW167 inhibits the reaction [Lipopolysaccharides results in increased secretion of PTGS2 protein]] (PMID 37671635)
- SD 1029 inhibits the reaction [MW167 inhibits the reaction [Lipopolysaccharides results in increased secretion of TNF protein]] (PMID 37671635)
- SD 1029 inhibits the reaction [MW167 inhibits the reaction [Lipopolysaccharides results in increased secretion of TNNI3 protein]] (PMID 37671635)

Effects on cell and tissue processes:
- SD 1029 inhibits the reaction [MW167 inhibits the reaction [Lipopolysaccharides results in decreased cellular metabolic process]], in Embryo, Mammalian, Myocardium, Cell Line (PMID 37671635)
- SD 1029 inhibits the reaction [MW167 inhibits the reaction [[Lipopolysaccharides results in increased nitric oxide transport] which results in increased secretion of Nitric Oxide]], in Embryo, Mammalian, Myocardium, Cell Line, Extracellular Fluid (PMID 37671635)
